ZNF445 (Homo sapiens): relations recorded in Comparative Toxicogenomics Database
This database curates links between chemicals and genes. Its gene-to-gene pairs are inferred by rule, often only because both genes are linked to the same chemical, so the cited papers may not show a direct effect.

ZNF445 is affected by 2,2',4,4'-Tetrabromodiphenyl ether [PMID 23146750]; Arsenic [PMID 25304211]; CGP 52608 [PMID 28238834]; Resveratrol [PMID 23557933]; all-trans-retinoic acid [PMID 33167477]; benzo[a]pyrene [PMID 27901495]; bisphenol A [PMID 31601247, 33670352]; dicrotophos [PMID 28302478]; fonofos [PMID 22847954]; paracetamol [PMID 22230336]; parathion [PMID 22847954]; terbufos [PMID 22847954].
ZNF445 is in a complex with RORA.